microRNA: hsa-miR-4498
Species: Homo sapiens
Database: miRTarBase
Content: experimentally tested microRNA to target interactions; genes are those of the organism named

Repressed targets with strong evidence (1):
- CTSS (cathepsin S): Luciferase reporter assay, qRT-PCR; PMID 33013913

Weak evidence from HITS-CLIP, PMID 19536157 (7):
STAC, ZSCAN25, SLC2A8, SLC39A11, HLA-B, ARHGAP40, DAO

Weak evidence from HITS-CLIP, PMID 23313552 (4):
- PHLDA2 (pleckstrin homology like domain family A member 2)
- PCP4L1 (Purkinje cell protein 4 like 1)
- COX6B1 (cytochrome c oxidase subunit 6B1)
- SERPINH1 (serpin family H member 1)

Weak evidence from HITS-CLIP, PMID 23824327 (12):
SFT2D2 POU2F3 ELK1 RAD54L2 GDE1 TIAL1 ESRRG MED28 PTDSS2 ASB6 TET3 LLGL1

Weak evidence from HITS-CLIP, PMID 27418678 (1):
- MATCAP1 (microtubule associated tyrosine carboxypeptidase 1)

Weak evidence from HITS-CLIP, PMID 28735896 (1):
MAN2B2

Weak evidence from PAR-CLIP, PMID 20371350 (10):
- ANKRD13B (ankyrin repeat domain 13B)
- CACNA1C (calcium voltage-gated channel subunit alpha1 C)
- CDK2 (cyclin dependent kinase 2)
- DMRT2 (doublesex and mab-3 related transcription factor 2)
- NF2 (NF2, moesin-ezrin-radixin like (MERLIN) tumor suppressor)
- RNF4 (ring finger protein 4)
- SAMD4B (sterile alpha motif domain containing 4B)
- TAF8 (TATA-box binding protein associated factor 8)
- TSKU (tsukushi, small leucine rich proteoglycan)
- ZNF703 (zinc finger protein 703)

Weak evidence from PAR-CLIP, PMID 21572407 (1):
PRELID1

Weak evidence from PAR-CLIP, PMID 22012620 (2):
PODXL, FADS6

Weak evidence from PAR-CLIP, PMID 22100165 (3):
RGS6, TFPI, TIMM8B

Weak evidence from PAR-CLIP, PMID 23446348 (2):
ATP8B1, SPTBN2

Weak evidence from PAR-CLIP, PMID 23592263 (25):
- CCNF (cyclin F)
- CDCA8 (cell division cycle associated 8)
- CHAC1 (ChaC glutathione specific gamma-glutamylcyclotransferase 1)
- FARSA (phenylalanyl-tRNA synthetase subunit alpha)
- HIC2 (HIC ZBTB transcriptional repressor 2)
- HMOX1 (heme oxygenase 1)
- KBTBD12 (kelch repeat and BTB domain containing 12)
- MAP3K9 (mitogen-activated protein kinase kinase kinase 9)
- MYL12A (myosin light chain 12A)
- NDOR1 (NADPH dependent diflavin oxidoreductase 1)
- PHF19 (PHD finger protein 19)
- PLXND1 (plexin D1)
- POM121C (POM121 transmembrane nucleoporin C)
- PPP1R11 (protein phosphatase 1 regulatory inhibitor subunit 11)
- PRRC2B (proline rich coiled-coil 2B)
- RTBDN (retbindin)
- SLC27A1 (solute carrier family 27 member 1)
- SLC35H1 (solute carrier family 35 member H1)
- SYNGR2 (synaptogyrin 2)
- TMEM109 (transmembrane protein 109)
- TMEM63C (transmembrane protein 63C)
- TMEM91 (transmembrane protein 91)
- UNK (unk zinc finger)
- VAV3 (vav guanine nucleotide exchange factor 3)
- VPS37C (VPS37C subunit of ESCRT-I)

Weak evidence from PAR-CLIP, PMID 26701625 (39):
FGF19, CDC37, AKT1S1, DLG5, MAP1S, COL1A1, NAA40, RNF40, MAPKAPK2, SOCS7, U2AF2, ZC3H7B, PTPA, FOXJ2, FBXW8, FOXK1, SLC7A1, CAPN15, ZBTB46, CLDN4, TFAP4, TRAF7, INTS3, ABL1, XPC,
ADGRL1, NFIX, BARX2, NECTIN1, INAFM1, NFIC, FSCN1, PEX26, CBX6, NCKAP5L, REXO1, PKM, KCNH2, TRIM28

Weak evidence from PAR-CLIP, PMID 27292025 (12):
ABCG8, KDM6B, ORC6, H2AC18, H2AC19, MYBL2, KLK4, UBALD2, SLC12A7, SLC10A3, MDK, SKI
